Congo Red
Rattus norvegicus, Comparative Toxicogenomics Database, MeSH D003224

Interactions in context:
- Congo Red inhibits the reaction [APP protein binds to APP protein] (PMID 17323972)
